Starch biosynthesis pathway in cereals endosperm (modified from [])
Applications of the CRISPR/Cas9 System for Rice Grain Quality Improvement: Perspectives and Opportunities. Sajid Fiaz, et al. Int J Mol Sci. 2019 Feb;20(4):888. PMC6412304, F2

Starch biosynthesis pathway in cereals endosperm (modified from []). Eighteen genes play integral roles in different steps of starch synthesis. AGP, ADP-glucose pyrophosphorylase, AGPlar, AGP large subunit; AGPiso, AGP large subunit isoform; AGPsma, AGP small subunit; GBSS, granule bound starch synthase; SS, soluble starch synthase; SBE, starch branching enzyme; ISA, isoamylase; PUL, pullulanase; ISA and PUL belong to the starch debranching enzyme (DBE).

Text mining of the figure suggests these Homo sapiens genes: TNFSF14
